Caption: Expression pattern of genes involved in serine phosphorylated synthesis pathway, carbon metabolism, starch metabolism, and nitrogen assimilation under nitrogen starvation in transgenic duckweed. The arrows indicate the directions of catalytic reactions or transportation. Red indicates up-regulated expression, green indicates down-regulated expression, and blue indicates no significant change. Dotted black arrows indicate omitted steps. AGPase, ADP-glucose pyrophosphorylase; ADPG, adenosine-5-diphosphoglucose; GBSS, granule-bound starch synthase; SSS, soluble starch synthase; G1P, glucose 1-phosphate; G6P, glucose 6-phosphate; F-1,6-BP, fructose1,6-bisphosphatase; F6P, fructose 6-phosphate; PFK, phosphofructokinase; FBA, fructose-bisphosphate aldolase; G3P, glyceraldehyde 3-phosphate; 3-PGA, 3-phosphate glycerate; PEP, phosphoenolpyruvate; PK, pyruvate kinase; PDC, pyruvate dehydrogenase complex; OAA, oxaloacetate; 2-OG DH, 2-OG dehydrogenase; ACO, aconitase; CS, citrate synthase; FUM, fumarase; IDH, isocitrate dehydrogenase; MDH, malate dehydrogenase; SDH, succinate dehydrogenase; TCA, tricarboxylic acid; 3-PHP, 3-phosphohydroxypyruvate; 3-PS, 3-phosphoserine; PGDH, 3-phosphoglycerate dehydrogenase; AtPSAT1, the gene encoding 3-phosphoserine aminotransferase of Arabidopsis; PSP, 3-phosphoserine phosphatase; AspAT, aspartate aminotransferase; ASN, Asparagine synthetase; GABA, gamma-Aminobutyric acid; GOGAT, glutamate synthase; GS, glutamine synthase; Asn, asparagine; Asp, aspartate; NR, nitrate reductase; NIR, nitrite reductase.
Paper: Over-Expression of Phosphoserine Aminotransferase-Encoding Gene (AtPSAT1) Prompts Starch Accumulation in L. turionifera under Nitrogen Starvation. Lei Wang, et al. Int J Mol Sci. 2022 Oct;23(19):11563. PMC9570139, F9
Pathway figure: Over-Expression of Phosphoserine Aminotransferase-Encoding Gene (AtPSAT1) Prompts Starch Accumulation in L. turionifera under Nitrogen Starvation
